A compound

Properties
  Formula: C10H15N4O15P3
  Exact mass: 523.9747
  Mol weight: 524.17

Reactions
  this compound + H2O <=> Xanthosine 5'-phosphate + Diphosphate (R02720, EC 3.6.1.66, 3.6.1.-)
  P1,P4-Bis(5'-xanthosyl) tetraphosphate + H2O <=> this compound + Xanthosine 5'-phosphate (R02805, EC 3.6.1.17)
  this compound + H2O <=> XDP + Orthophosphate (R12589, EC 3.6.1.73)

Pathways
  Purine metabolism (map00230)
  Metabolic pathways (map01100)
  Nucleotide metabolism (map01232)

Name of this compound: XTP
KEGG compound C00700
Also called: Xanthosine 5'-triphosphate

Cross-references
  CAS: 6253-56-1
  PubChem: 3968
  ChEBI: 10049
  PDB-CCD: CZF[PDBj]
  J-GLOBAL: J276.384B
